Biosynthetic and redox pathways of ascorbic acid and tartaric acid in the plant cell
Biosynthesis and Cellular Functions of Tartaric Acid in Grapevines. Crista Ann Burbidge, et al. Front Plant Sci. 2021;12:643024. PMC7970118, F1

Biosynthetic and redox pathways of ascorbic acid and tartaric acid in the plant cell. Chloroplastic ascorbate redox reactions are omitted from this schematic. Black arrows/metabolites/enzymes represent ascorbate biosynthesis steps. Green represents ascorbate recycling pathways in various cell compartments. Orange represents tartrate biosynthesis pathway. Dashed arrows or boxes indicate hypothetical reactions or enzymes. Enzyme abbreviations as follows. PMI phosphomannose isomerase, PMM phosphomannomutase, VTC1 GDP-D-mannose pyrophosphorylase, GME GDP-D-mannose epimerase, VTC2 GDP-galactose phosphorylase, VTC4 L-galactose-1-phosphate phosphatase, L-GalDH L-galactose dehydrogenase, GLDH L-galactonolactone dehydrogenase, MIPS myo-inositol-3-phosphate synthase, MIOX myo-inositol oxidase, GluUR D-glucuronic acid reductase, AL(gul) aldono-lactonase for L-gulonate, GLOX L-gulonolactone oxidase, GalUR D-galacturonic acid reductase, AL(gal) aldono-lactonase for L-galactonate, MDAR monodehydroascorbate reductase, DHAR dehydroascorbate peroxidase, APX ascorbate peroxidase, GR glutathione reductase, AO ascorbate oxidase, 2KGR 2-ketogulonic acid reductase, L-IDH L-idonate dehydrogenase, TSDH tartaric acid semialdehyde dehydrogenase, TK transketolase, ALMT aluminum-activated malate transporter, cytB Cytochrome B561. Figure adapted from , , and .
